MNXR121679: RXN-3592.c

Reaction: malonylgenistin (MNXM1370233) + H2O (WATER) = genistein 7-O-beta-D-glucoside (MNXM1371298) + 3 H(+) (MNXM1) + malonate (MNXM730881)
Mass and charge balanced.
Compounds:
- malonylgenistin (MNXM1370233; chebi:80372), C24H22O13, charge 0, SMILES O=C(O)CC(=O)OC[C@H]1O[C@@H](OC2=CC(O)=C3C(=O)C(C4=CC=C(O)C=C4)=COC3=C2)[C@H](O)[C@@H](O)[C@@H]1O
- H2O (WATER; mnx:WATER), H2O, charge 0, SMILES [H]O[H]
- genistein 7-O-beta-D-glucoside (MNXM1371298; chebi:140305), C21H19O10, charge -1, SMILES O=C1C(C2=CC=C(O)C=C2)=COC2=CC(O[C@@H]3O[C@H](CO)[C@@H](O)[C@H](O)[C@H]3O)=CC([O-])=C12
- H(+) (MNXM1; mnx:PROTON), H, charge 1, SMILES [H+]
- malonate (MNXM730881; chebi:15792), C3H2O4, charge -2, SMILES O=C([O-])CC(=O)[O-]

The same reaction in each source database:
- MetaCyc RXN-3592: malonylgenistin + H2O => H+ + malonate + genistin
- ModelSEED rxn23868 (RXN-3592.c): H2O + Malonylgenistin = H+ + Malonate + genistin
